Pathway: carnitine metabolism
Organism: Shigella dysenteriae serotype 1 (strain Sd197)

Class: Amine and polyamine metabolism

Member: Crotonobetainyl-CoA reductase, gene caiA (SDY_0061), UniProt Q32K58, EC 1.3.8.13
  4-(trimethylamino)butanoyl-CoA + oxidized [electron-transfer flavoprotein] + H(+) = crotonobetainyl-CoA + reduced [electron-transfer flavoprotein] [RHEA:51584]
  Cofactors: FAD
  Location: Cytoplasm
  Evidence for the pathway: by sequence model
Member: L-carnitine CoA-transferase, gene caiB (SDY_0060), UniProt Q32K59, EC 2.8.3.21
  crotonobetainyl-CoA + (R)-carnitine = crotonobetaine + (R)-carnitinyl-CoA [RHEA:28526]
  4-(trimethylamino)butanoyl-CoA + (R)-carnitine = (R)-carnitinyl-CoA + 4-(trimethylamino)butanoate [RHEA:28418]
  Location: Cytoplasm
  Function: Catalyzes the reversible transfer of the CoA moiety from gamma-butyrobetainyl-CoA to L-carnitine to generate L-carnitinyl-CoA and gamma-butyrobetaine. Is also able to catalyze the reversible transfer of the CoA moiety from gamma-butyrobetainyl-CoA or L-carnitinyl-CoA to crotonobetaine to generate crotonobetainyl-CoA.
  Evidence for the pathway: by sequence model
Member: Crotonobetaine/carnitine--CoA ligase, gene caiC (SDY_0059), UniProt Q32K60, EC 6.2.1.48
  4-(trimethylamino)butanoate + ATP + CoA = 4-(trimethylamino)butanoyl-CoA + AMP + diphosphate [RHEA:55960]
  crotonobetaine + ATP + CoA = crotonobetainyl-CoA + AMP + diphosphate [RHEA:30079]
  (R)-carnitine + ATP + CoA = (R)-carnitinyl-CoA + AMP + diphosphate [RHEA:28514]
  Function: Catalyzes the transfer of CoA to carnitine, generating the initial carnitinyl-CoA needed for the CaiB reaction cycle. Also has activity toward crotonobetaine and gamma-butyrobetaine.
  Evidence for the pathway: by sequence model
Member: Carnitine operon protein CaiE, gene caiE (SDY_0057), UniProt Q32K62
  Function: Overproduction of CaiE stimulates the activity of CaiB and CaiD.
  Evidence for the pathway: by sequence model
Member: L-carnitine/gamma-butyrobetaine antiporter, gene caiT (SDY_0062), UniProt Q32K57
  4-(trimethylamino)butanoate(in) + (R)-carnitine(out) = 4-(trimethylamino)butanoate(out) + (R)-carnitine(in) [RHEA:29427]
  Location: Cell inner membrane; Multi-pass membrane protein
  Evidence for the pathway: by sequence model
Member: Protein FixB, gene fixB (SDY_0064), UniProt Q32K55
  Function: Required for anaerobic carnitine reduction. May bring reductant to CaiA.
  Evidence for the pathway: by sequence model
